Relations of Homo sapiens NLRP5 in Comparative Toxicogenomics Database, through Pathway Commons
This database curates links between chemicals and genes. Its gene-to-gene pairs are inferred by rule, often only because both genes are linked to the same chemical, so the cited papers may not show a direct effect.

NLRP5 is affected by 17beta-estradiol [PMID 20660070]; CGP 52608 [PMID 28238834]; benzo[a]pyrene [PMID 27901495, 30157460]; calcitriol [PMID 21592394]; folic acid [PMID 21867686]; progesterone [PMID 20660070]; propanal [PMID 26079696]; testosterone [PMID 21592394].
NLRP5 is in a complex with RORA.